Pathway figure: 3 signals of T-helper cell activation
Paper: Vaccines. Wim Jiskoot, et al. Pharmaceutical Biotechnology. 2019 Apr 14 :281-304. PMC7123827, F4
Possible Homo sapiens genes, matched automatically to the figure's text: CD4, APC, CD80, CD28, CD86

Caption: The 3 signals of T-helper cell activation. 1. Antigen presentation. Peptides derived from a vaccine are loaded on MHCII molecules by the APC and presented to the T-cell receptor (TCR) on T-cells. 2. Co-stimulation. Activated APCs express co-stimulatory molecules, such as CD80/86 which support T-cell activation through interaction with CD28 on T-cells. 3. Cytokines. APCs can produce different cytokines depending on the type of PAMP that has activated the APC. These cytokines provide a third signal to the T-cell by engaging their cognate receptors on the T-cell surface. Whereas IL-12 (red) signaling leads to Th1 polarization of the CD4+ T-cell, IL-4 (yellow) signaling induces Th2 polarization and IL-6/IL23 (blue/purple) signaling provides a pathway towards Th17 CD4+ T-cells
